A KEGG ortholog group

Pathways
Salmonella infection (map05132)

The ortholog described above: neuroblast differentiation-associated protein AHNAK
KEGG ortholog K23934
Symbol: AHNAK

Genes in model organisms
Homo sapiens (human): AHNAK2, AHNAK
Mus musculus (house mouse): Ahnak2, Ahnak
Rattus norvegicus (rat): Ahnak, Ahnak2
Danio rerio (zebrafish): si:ch211-69b7.6, ahnak, si:ch211-125o16.4, 795051

References
Shtivelman E et al. A human gene (AHNAK) encoding an unusually large protein with a 1.2-microns polyionic rod structure. Proc Natl Acad Sci U S A 89:5472-6 (1992) PMID:1608957
Komuro A et al. The AHNAKs are a class of giant propeller-like proteins that associate with calcium channel proteins of cardiomyocytes and other cells. Proc Natl Acad Sci U S A 101:4053-8 (2004) doi:10.1073/pnas.0308619101
